Pathway figure: Stage-specific differences in the requirements for germline stem cell maintenance in the Drosophila ovary
Paper: Stage-specific differences in the requirements for germline stem cell maintenance in the Drosophila ovary. Halyna R. Shcherbata, et al. Cell Stem Cell. ;1(6):698-709. PMC2211735, F7
Text mining of the figure suggests these Drosophila melanogaster genes: Mad, sc, Gsc

Caption: (A) TGF-β and Dicer-1 are required for GSC maintenance in adult Drosophila ovary. We have identified bantam as the key microRNA in this process. Bantam has previously been studied in cell cycle and cell death in Drosophila imaginal disc epithelial cells. However, in GSC the bantam target process that leads to GSC maintenance in the niche remains to be revealed. (B) Surprisingly, we find that Mad and Dicer-1 are not required for GSC maintenance if these components are lost in GSCs during larval/pupal development. Preadult GSCs lacking Dicer-1 are no longer maintained if they also lack Dicer-2. We propose that the Dicer-2 pathway prevents GSC loss, possibly by chromatin remodeling during developmental stages, which as a consequence promotes stem cell fate during adulthood.
